MNXR147310: cellobiose 2-epimerase

Reaction: D-cellobiose = beta-D-glucosyl-(1->4)-beta-D-mannose
Mass and charge balanced.
EC numbers: 5.1.3.11 (cellobiose epimerase)

The same reaction in each source database:
- KEGG R01445 (cellobiose 2-epimerase): Cellobiose <=> 4-O-beta-D-Glucopyranosyl-D-mannose
- MetaCyc CELLOBIOSE-EPIMERASE-RXN: D-cellobiose <=> beta-D-glucosyl-(1->4)-D-mannose
- Rhea 23384: D-cellobiose = beta-D-glucosyl-(1->4)-D-mannopyranose
- ModelSEED rxn01052 (Cellobiose 2-epimerase; R01445): CELB = D-Glucosyl-D-mannose
